Mannitol operon repressor (mtlR, UniProt P0AF10)

Organism: Escherichia coli K-12
Copies in the complex: 2

Reactions it takes part in:
Transcriptional repressor MtlR => Mannitol operon repressor

Function:
Involved in the repression of the expression of the mannitol mtlADR operon (PubMed:8300537). Does not bind the operator/promoter regulatory region of this operon (PubMed:19840941). Therefore, seems to belong to a new class of transcription factors in bacteria that may regulate gene expression indirectly, perhaps as a part of a larger transcriptional complex.